Organism: Homo sapiens
Source: DisGeNet, disease

Members (23):
1. ARFGAP1, AS3MT, CAMKMT, CBL, CHRNA4, CNTN4, DOCK8, DRD2, KCNQ2, KCNT1, LRP2, MECP2, NANS, NTRK2, PMP22, PNKP, PTEN, SHANK3, SLC2A1, SLC33A1, SLC4A4, SLC6A8, STAMBP

Category: Child Development Deviations